A KEGG ortholog group

Pathways
  Two-component system (map02020)

Functional classification
  KEGG Orthology (KO) > Brite Hierarchies > Protein families: metabolism > Protein kinases
  KEGG Orthology (KO) > Brite Hierarchies > Protein families: signaling and cellular processes > Two-component system
  Enzymes > 2. Transferases > 2.7  Transferring phosphorus-containing groups > 2.7.13  Protein-histidine kinases > 2.7.13.3  histidine kinase
  Protein kinases > Histidine kinases > OmpR family
  Two-component system > OmpR family > ArlS-ArlR (virulence regulation)

This ortholog is two-component system, OmpR family, sensor histidine kinase ArlS.
KEGG ortholog K18940
Symbol: arlS
EC: 2.7.13.3

Genes in model organisms
  Bacillus subtilis subsp. subtilis 168: ykoH

Cross-references
  COG: COG0642
  GO: 0000155

References
  Fournier B and Hooper DC. A new two-component regulatory system involved in adhesion, autolysis, and extracellular proteolytic activity of Staphylococcus aureus. J Bacteriol 182:3955-64 (2000) doi:10.1128/JB.182.14.3955-3964.2000
  Fournier B et al. Expression of the multidrug resistance transporter NorA from Staphylococcus aureus is modified by a two-component regulatory system. J Bacteriol 182:664-71 (2000) doi:10.1128/JB.182.3.664-671.2000
